Relations of Homo sapiens SLC29A4 in Comparative Toxicogenomics Database, through Pathway Commons
This database curates links between chemicals and genes. Its gene-to-gene pairs are inferred by rule, often only because both genes are linked to the same chemical, so the cited papers may not show a direct effect.

SLC29A4 catalyses a step that follows the step catalysed by ABL1 [PMID 16849647, 20858707]; BCR [PMID 16849647, 20858707]; CAT [PMID 11435997, 20858707]; HRH2 [PMID 20858707]; HTR1D [PMID 17203304, 20858707]; ITGB3 [PMID 16724005, 17203304, 20858707]; MAOA [PMID 18405062, 20858707]; NPPB [PMID 16333235, 20339970, 20858707]; PARP1 [PMID 20858707, 21990073]; SLC6A4 [PMID 17203304, 20858707]; TPH1 [PMID 17203304, 18405062, 20858707]; VDR [PMID 20858707, 27450565].
SLC29A4 catalyses a step that precedes the step catalysed by ABCB1 [PMID 8917702, 15112361, 15967469, 16936711, 17483874, 17526808 and 9 more]; ABCB5 [PMID 15899824, 37453608]; ABCC1 [PMID 20350534, 24161697, 37453608]; ABCG2 [PMID 17938326, 27816545, 37453608]; AKR1A1 [PMID 18276838, 37453608]; ATP7A [PMID 17510416, 37453608]; CIAPIN1 [PMID 18389626, 37453608]; COMT [PMID 10064789, 11160877, 20858707]; KEAP1 [PMID 25841332, 37453608]; MAOA [PMID 20858707, 26721607]; MAOB [PMID 20858707, 26721607, 30036687]; POLR1H [PMID 14726695, 37453608]; PPP1R1B [PMID 17470401, 37453608]; RALBP1 [PMID 15386349, 37453608]; RUNX3 [PMID 15756676, 37453608]; SCT [PMID 16168596, 20858707]; SLC22A16 [PMID 15963465, 37453608]; SULT1A1 [PMID 10623578, 20858707]; SULT1A3 [PMID 10623578, 11181495, 14570759, 19646966, 20858707]; TP53 [PMID 31976328, 37453608].
SLC29A4 changes the state of ABCC1 [PMID 15880572, 37453608]; ADRA1A [PMID 8183249, 15672411, 20030735, 20858707]; ADRA1B [PMID 20030735, 20858707]; ADRA1D [PMID 8183249, 20030735, 20858707]; ADRA2A [PMID 20030735, 20858707]; ADRA2B [PMID 20030735, 20858707]; ADRA2C [PMID 20030735, 20858707]; ADRB1 [PMID 8096834, 14730417, 20858707]; ADRB2 [PMID 12920204, 14730417, 20858707]; ADRB3 [PMID 1682311, 7815362, 14730417, 20858707]; ALB [PMID 16211657, 17378599, 37453608]; ANAPC2 [PMID 21903591, 37453608]; AR [PMID 25752796, 37453608]; ATM [PMID 22832221, 37453608]; BAX [PMID 15131059, 37453608]; BID [PMID 15505089, 15571967, 15799720, 15868924, 15870702, 15958570 and 13 more]; BIRC3 [PMID 15899819, 37453608]; BIRC5 [PMID 17124180, 37453608]; BRCA1 [PMID 22832221, 37453608]; CARM1 [PMID 19351845, 37453608]; CASP1 [PMID 20858707, 32968928]; CASP12 [PMID 20858707]; CASP2 [PMID 14757846, 37453608]; CASP3 [PMID 11779855, 15198987, 15555623, 15557793, 15703961, 15799720 and 112 more]; CASP7 [PMID 16024631, 17653088, 26208482, 37453608].
SLC29A4 changes the state of CASP8 [PMID 12107157, 15703961, 15897917, 15981920, 16024631, 16868541 and 9 more]; CASP9 [PMID 15555623, 15557793, 16024631, 16311509, 16364925, 16687611 and 15 more]; CCAR1 [PMID 21903591, 30769864, 37453608]; CCNA2 [PMID 16537896, 37453608]; CCNB1 [PMID 16537896, 37453608]; CCNE1 [PMID 25124555, 37453608]; CDK1 [PMID 16537896, 37453608]; CDKN1A [PMID 18269916, 19351845, 26025680, 37453608]; CFTR [PMID 17762173, 37453608]; CHEK1 [PMID 17991895, 37453608]; CREBBP [PMID 19351845, 37453608]; CYCS [PMID 15917298, 23300809, 37453608]; DNMT1 [PMID 17065238, 17124180, 17991895, 37453608]; DRD1 [PMID 12887611, 15985612, 20858707]; DRD2 [PMID 19439595, 20858707]; DRD3 [PMID 20858707, 30102254, 31323226]; DRD4 [PMID 20858707, 30102254, 31323226]; E2F1 [PMID 25124555, 37453608]; EHMT2 [PMID 17124180, 37453608]; EIF2AK2 [PMID 29486283, 37453608]; EIF2S1 [PMID 29486283, 37453608]; ESR1 [PMID 19351845, 25752796, 37453608]; ESR2 [PMID 25752796, 37453608]; F2 [PMID 21865289, 37453608]; FADD [PMID 17970047, 37453608].
SLC29A4 changes the state of FAS [PMID 17970047, 37453608]; FTL [PMID 12644586, 37453608]; FTMT [PMID 12644586, 37453608]; GADD45A [PMID 20858707, 25469469]; GATA1 [PMID 14623254, 37453608]; GCLC [PMID 20858707, 23377617]; GSTP1 [PMID 14623254, 37453608]; H2AX [PMID 30769864, 37453608]; HDAC1 [PMID 17124180, 37453608]; HDAC2 [PMID 25124555, 37453608]; HIF1A [PMID 19714248, 37453608]; HIPK2 [PMID 19714248, 37453608]; HMGB1 [PMID 27807322, 37453608]; HTR3A [PMID 17360702, 20858707]; HTR3B [PMID 17360702, 20858707]; IL1B [PMID 20858707, 26881113, 28484287, 29611404, 32968928, 34481870 and 4 more]; IL6 [PMID 20858707, 34481870, 34773593, 35481549, 36515797]; INS [PMID 18645345, 20858707]; JUN [PMID 15880572, 19351845, 20858707, 25469469, 37453608]; KDM8 [PMID 26025680, 37453608]; LMNA [PMID 18840609, 37453608]; MAP3K1 [PMID 10737593, 20858707]; MAPT [PMID 16180106, 20858707, 25402454]; MDM2 [PMID 19351845, 37453608]; MSI1 [PMID 29486283, 37453608].
SLC29A4 changes the state of MT-ND1 [PMID 9452319, 20858707]; NCOA2 [PMID 27773686, 37453608]; NFKB1 [PMID 15555623, 37453608]; NOLC1 [PMID 17129415, 37453608]; NR1H4 [PMID 27773686, 37453608]; PARP1 [PMID 10704466, 10766178, 15198987, 15555623, 15557793, 15585644 and 58 more]; PCNA [PMID 16537896, 37453608]; PGR [PMID 25752796, 37453608]; PRKCD [PMID 15917298, 19662097, 37453608]; PTK2 [PMID 10728402, 10766178, 11181820, 11502879, 11779855, 12111836 and 144 more]; RAF1 [PMID 10737593, 20858707]; RB1 [PMID 16537896, 37453608]; RBBP8 [PMID 22832221, 37453608]; RBL2 [PMID 16537896, 37453608]; RELA [PMID 15555623, 15899819, 18269916, 37453608]; RELN [PMID 17065238, 37453608]; RRM2B [PMID 26025680, 37453608]; SLC18A2 [PMID 7912402, 20858707]; SLC6A3 [PMID 17250655, 20858707]; SNCA [PMID 19287320, 20858707, 23754278]; SOD1 [PMID 20858707, 23612299]; SP1 [PMID 17124180, 19351845, 22293659, 37453608]; SQSTM1 [PMID 20858707, 26409479]; TF [PMID 37453608]; THBS1 [PMID 16962673, 37453608].
SLC29A4 changes the state of THRA [PMID 25752796, 37453608]; THRB [PMID 25752796, 37453608]; TNF [PMID 18700057, 20858707, 26881113, 28484287, 29611404, 30195017 and 5 more]; TNFRSF10B [PMID 19714248, 37453608]; TOP2A [PMID 22293659, 37453608]; TP53 [PMID 15141020, 17124180, 18775851, 19351845, 22010212, 26025680 and 2 more]; TP73 [PMID 25124555, 37453608].
SLC29A4 controls production of doxorubicin [PMID 37453608].
SLC29A4 has its expression controlled by TGFB1 [PMID 30165855].
SLC29A4 is affected by 1,1'-diethyl-2,2'-cyanine [PMID 20858707]; 17beta-estradiol [PMID 30165855]; FR900359 [PMID 37730182]; N(alpha)-methyl-L-tryptophan [PMID 31054353]; Rosiglitazone [PMID 25572481]; all-trans-retinoic acid [PMID 33167477]; aristolochic acid A [PMID 33212167]; atrazine [PMID 22378314]; benzo[a]pyrene [PMID 27901495]; bis(2-ethylhexyl) phthalate [PMID 31163220]; bisphenol A [PMID 30903817]; butanal [PMID 26079696]; cisplatin [PMID 27392435]; cyclosporin A [PMID 24907557, 25562108, 27989131]; diazinon [PMID 22964155]; metformin [PMID 37453608]; nickel sulfate [PMID 22714537]; niclosamide [PMID 36318118]; rifampicin [PMID 27199754]; silicon dioxide [PMID 25895662]; tris(2-butoxyethyl) phosphate [PMID 29024780]; urethane [PMID 28818685]; valproic acid [PMID 25979313, 29154799]; zoledronic acid [PMID 24714768].